Complex: IFNG-KPNA1-STAT1alpha complex
Species: Homo sapiens
Database: CORUM
Description: Intracellular IFNgamma can be recovered as part of a complex with STAT1alpha and the nuclear importin-alpha analog Npi-1 (KPNA1) in IFNgamma activated cells. Npi-1 mediates the nuclear import of STAT1alpha. The formation of the IFNgamma-Npi-1-STAT1alpha complex and subsequent nuclear translocation of STAT1alpha dependents on the presence of the nuclear localization sequence of IFNgamma (PMID: 10893192).
Synonyms: IFNG-Npi1-STAT1alpha complex
Functions: cytokine-mediated signaling pathway; response to type II interferon; innate immune response; regulation of receptor signaling pathway via JAK-STAT; import into nucleus; defense response to virus; type II interferon-mediated signaling pathway
Cell line: WISH cells
Purification: anti bait coimmunoprecipitation
Reference: PMID 10893192

Subunits (3):
- STAT1 (signal transducer and activator of transcription 1): Signal transducer and activator of transcription 1-alpha/beta
- IFNG (interferon gamma): Interferon gamma
- KPNA1 (karyopherin subunit alpha 1): Importin subunit alpha-5
